Caption: The proteasome has several roles in AML. The primary function of the proteasome is the proteolytic degradation of ubiquitinated proteins. In AML, phosphorylation of IκBα targets this regulatory protein for ubiquitination and proteasomal degradation. Degradation of IκBα liberates NF-κB, allowing this transcription factor to translocate to the nucleus and promote the expression of pro-survival and proliferative gene products, including TNFα. Among other actions, TNFα binds to the tumor necrosis factor receptor and drives an autocrine signaling pathway, promoting further IκBα phosphorylation and creating a positive-feedback loop that reinforces NF-κB activity. Inhibition of proteasome activity by agents such as bortezomib or carfilzomib both disrupt this cycle, leading to cell death, and also induce other cellular mechanisms of protein degradation, such as autophagy. AML cells treated with bortezomib can sequester cytosolic proteins within membrane-bound vesicles called autophagosomes. These proteins, including the cancer-related proteins FLT3 and TRAF6, are then delivered to the lysosome for oxidative degradation.
Paper: The role of the proteasome in AML. C M Csizmar, et al. Blood Cancer J. 2016 Dec;6(12):e503. PMC5223148, F1
Pathway figure: Proteasome has several roles in AML
